Data on one enzyme class from the literature (BRENDA)

Lasmet Johnson, P.R.; Ziegler, D.M. Properties of an N,N-dimethyl-p-aminoazobenzene oxide reductase purified from rat liver cytosol (1986), J. Biochem. Toxicol., 1, 15-27.
Organisms: Rattus norvegicus
Substrates and products: NADPH + 4-(dimethylamino)phenylazoxybenzene -> NADP+ + 4-(dimethylamino)phenylazobenzene (highly specific for NADPH and 4-(dimethylamino)phenylazoxybenzene)
Cofactors: NADPH (specific for)
KM: 0.021 mM for NADPH; 0.7 mM for 4-(dimethylamino)phenylazoxybenzene
kcat: 2.5 s-1 for NADPH
Specific activity: 0.27 µmol/min/mg
Localisation: cytosol
Source tissue: heart; kidney; liver; lung; spleen
Subunits: tetramer (4 * 92000, SDS-PAGE)
Molecular weight: 92000 Da (4 * 92000, SDS-PAGE); 370000 Da (gel filtration)
pH optimum: 6.5 (enzyme assay)
Temperature optimum: 37 °C (enzyme assay)
Storage: -20 C, several weeks

Enzyme: EC 1.7.1.11: 4-(dimethylamino)phenylazoxybenzene reductase.
Synonyms: dimethylaminoazobenzene N-oxide reductase, EC 1.6.6.12, N,N'-dimethyl-p-aminoazobenzene oxide reductase, NADPH-dependent DMAB N-oxide reductase